Relations of Homo sapiens TNF in Comparative Toxicogenomics Database, through Pathway Commons (part 3 of 4)
Pathway Commons computed the links between genes from records about chemicals. Many just mean that two genes share a chemical or a treatment in the cited papers.

TNF has its state changed by CD3E [PMID 19186073, 20089671, 24792400]; CD3G [PMID 19186073, 20089671, 24792400]; CD40LG [PMID 19186073]; CDH13 [PMID 8886760, 10919993, 15613243, 15744755, 16705808, 17301066 and 26 more]; CDIP1 [PMID 35481549]; CES2 [PMID 11716702, 12171891, 15592324, 16203781, 16271446, 34699766]; CGA [PMID 15866426, 19501113, 20378682, 21737371, 22451503, 27239218 and 1 more]; CGB3 [PMID 2544411, 7589908, 7655650, 8263139, 11559018, 12207160 and 12 more]; CGB5 [PMID 2544411, 7589908, 7655650, 8263139, 11559018, 12207160 and 12 more]; CGB8 [PMID 2544411, 7589908, 7655650, 8263139, 11559018, 12207160 and 12 more]; CLDN3 [PMID 2107032, 23053666]; CLDN4 [PMID 2107032, 23053666]; CLEC7A [PMID 18279049]; COMT [PMID 15288375, 15866426, 32328699]; CPD [PMID 13678430, 21688280]; CPOX [PMID 11248690, 23355332]; CPS1 [PMID 13678430, 14718356]; CRH [PMID 2831029, 8888355, 20570051, 29777833]; CSF1 [PMID 8193360, 13678430]; CSF1R [PMID 7884313, 13678430]; CSF2 [PMID 7539275, 8193360, 11726202, 13678430, 19926933, 23691207 and 3 more]; CSF3 [PMID 9018096, 21078271, 22940758, 24140498, 30116142]; CTSLP8 [PMID 34510316, 36416909]; CXCL10 [PMID 28924041]; CXCL8 [PMID 15792794, 17079650, 17092623, 21447443, 25435355, 28238931 and 1 more].
TNF has its state changed by CYP11B1 [PMID 16054388, 19900470, 22172629, 29777833]; CYP11B2 [PMID 12783697, 27239218]; CYP17A1 [PMID 15562394, 15640159, 15666818, 15934942, 16030167, 16702327 and 5 more]; CYP19A1 [PMID 9435150, 15866426, 16024248, 16030167, 16054388, 16569475 and 7 more]; CYP1A1 [PMID 7539275, 8886760, 10919993, 11726202, 15276085, 15613243 and 46 more]; CYP1A2 [PMID 1302044, 7539275, 8162974, 8886760, 10919993, 11726202 and 59 more]; CYP1B1 [PMID 15276085, 15479032, 17934341, 23426871, 25815690, 36416909]; CYP27B1 [PMID 16494812, 19186073, 20089671, 21542014, 26704532]; CYP2A6 [PMID 10616189, 21237301, 21606497, 23199342, 29673796, 36416909]; CYP2B6 [PMID 8886760, 10919993, 15613243, 15744755, 16705808, 17301066 and 28 more]; CYP2C19 [PMID 8886760, 9714305, 10919993, 15613243, 15744755, 15866426 and 36 more]; CYP2C9 [PMID 7539275, 11726202, 12401345, 15155557, 19926933, 23691207 and 10 more]; CYP2D6 [PMID 7539275, 8886760, 10919993, 11726202, 15613243, 15744755 and 41 more]; CYP2E1 [PMID 1302044, 7539275, 8162974, 10573527, 11726202, 13678430 and 10 more]; CYP3A4 [PMID 7539275, 8445979, 11726202, 17079650, 17118622, 17491020 and 17 more]; CYP3A5 [PMID 17079650, 17118622, 21402134, 26302866]; CYP4A11 [PMID 7539275, 11726202, 19926933, 23691207, 25061110, 26766292 and 1 more]; DCXR [PMID 7539275, 11726202, 19926933, 23691207, 26766292, 28595002 and 1 more]; DDAH2 [PMID 13678430, 32135237]; DEK [PMID 11726202, 17079650, 26341651, 28558019, 30031708, 30116142 and 7 more]; DHFR [PMID 21310277, 26974319, 29685624, 30116142]; DIO1 [PMID 16131326, 16935842, 17105838, 21565810, 23397585, 32223187]; DIO2 [PMID 23397585, 26004626, 32223187]; DIO3 [PMID 23397585, 32223187]; DUSP1 [PMID 15379866, 20388727, 21803157, 21911040, 21913898, 25866079].
TNF has its state changed by EDN1 [PMID 11187978, 13678430]; EGF [PMID 1502195, 2107032, 8980878, 15379866, 15613483, 17805209 and 6 more]; EPO [PMID 17079650, 22013135]; ESR1 [PMID 11726202, 13678430, 15866426, 16061840, 18296501, 20105457 and 13 more]; ESRRA [PMID 15866426, 20351196, 32328699]; F2 [PMID 2125206, 8408661, 10413987, 10619928, 12423593, 13678430 and 3 more]; FAM66C [PMID 11726202, 26341651, 30031708, 30802477, 31838053, 32643284 and 4 more]; FANCA [PMID 37483096]; FCAMR [PMID 23159501, 28355232, 31268311]; FGF20 [PMID 12360478, 15379866, 20388727, 21803157, 21913898, 25866079]; FGF21 [PMID 11726202, 15902306, 26341651, 30031708, 30802477, 31838053 and 4 more]; FGF23 [PMID 15264182, 15917335, 16020653, 19186073, 20089671]; FGF8 [PMID 15866426, 32328699]; FGF9 [PMID 15866426, 22798350, 32328699]; FLOT1 [PMID 8473757, 17301066, 19073995, 22669515, 23640035, 30414920 and 2 more]; FLOT2 [PMID 8473757, 17301066, 19073995, 22669515, 23640035, 30414920 and 2 more]; FOLR1 [PMID 19732866, 26974319, 29685624, 30116142]; FSHB [PMID 7655650, 8263139, 15866426, 17028438, 18535249, 19081562 and 15 more]; FUT2 [PMID 18776911, 30116142]; G3BP1 [PMID 11726202, 26341651, 30031708, 30802477, 31838053, 32643284 and 5 more]; GC [PMID 6894152, 19186073, 20089671]; GCLC [PMID 7536360, 11673643, 12504668, 16599007, 17079650, 17724089 and 12 more]; GCLM [PMID 12975258, 13678430, 17079650, 17724089, 18560528, 20600710 and 2 more]; GDF9 [PMID 15866426, 22366471, 32328699]; GEMIN4 [PMID 8886760, 10919993, 15613243, 15744755, 16705808, 17301066 and 27 more].
TNF has its state changed by GPX1 [PMID 7539275, 8824885, 11726202, 19926933, 23691207, 26766292 and 1 more]; GRB14 [PMID 8886760, 10919993, 15613243, 15744755, 16705808, 17301066 and 26 more]; GSK3B [PMID 17079650, 25246272]; GSS [PMID 17079650, 18487201, 20600710, 21967774]; GSTA1 [PMID 16890185, 17079650, 19515364, 20600710]; GSTM1 [PMID 17079650, 19515364, 20600710, 21925487, 25420021, 25728017]; GSTM2 [PMID 10905636, 15379866, 20388727, 21803157, 21913898, 25866079]; GSTM3 [PMID 10905636, 15379866, 20388727, 21803157, 21913898, 25866079]; GSTO1 [PMID 12928150, 16930657, 24140498]; GSTP1 [PMID 8398164, 8886760, 9363475, 10919993, 15613243, 15744755 and 38 more]; GSTT1 [PMID 15935803, 19515364, 20600710, 21967774, 36416909]; HIF1A [PMID 15379866, 20042640, 20388727, 21803157, 21913898, 25866079]; HLA-B [PMID 23541086, 36423715]; HLA-DRB1 [PMID 13678430, 17075829]; HMGB1; HMOX1 [PMID 13678430, 15379866, 15602829, 16959961, 17079650, 18178725 and 8 more]; HNF1B [PMID 11726202, 26341651, 30031708, 30802477, 31838053, 32623698 and 4 more]; HNRNPL [PMID 35258167]; HPGD [PMID 15379866, 19584167, 20388727, 21803157, 21913898, 25866079]; HRAS [PMID 14971653, 25448439]; HSD11B1 [PMID 15877012, 16054388, 16751407, 22178014, 23264615, 26859423 and 1 more]; HSD17B1 [PMID 15866426, 16054388, 18855374, 27239218, 32328699]; HSD17B12 [PMID 15866426, 16166196, 17280614, 17641292, 32328699]; HSD17B2 [PMID 15866426, 16054388, 27239218, 32328699]; HSD17B3 [PMID 17071532, 17158782, 27239218].
TNF has its state changed by HSD17B4 [PMID 15866426, 16054388, 27239218, 32328699]; HSD17B7 [PMID 15866426, 16054388, 32328699]; HSD3B1 [PMID 16054388, 27239218]; HSPA1A [PMID 15792794, 17092623, 21447443, 25435355, 31730894, 31748929]; HSPA1B [PMID 2107032, 8980878, 16513158, 22171008]; HTN3 [PMID 7539275, 11726202, 18975018, 19926933, 23691207, 26766292 and 1 more]; HTR1D [PMID 15802305, 17203304]; HTR4 [PMID 15802305]; HTR7 [PMID 15802305]; IAPP [PMID 7539275, 11726202, 19926933, 23691207, 23793354, 26766292 and 1 more]; IFNA1 [PMID 2107032, 8980878, 16005709, 22171008]; IFNA13 [PMID 2107032, 8980878, 16005709, 22171008]; IFNG [PMID 2107032, 7539275, 8980878, 10205001, 11161985, 11520904 and 26 more]; IGF1 [PMID 7539275, 11726202, 15866426, 17656051, 19081562, 19926933 and 19 more]; IGF2 [PMID 15866426, 24055520, 32328699]; IL10 [PMID 7582491, 12548226, 15379866, 20388727, 21803157, 21913898 and 1 more]; IL13 [PMID 7539275, 11726202, 19926933, 23691207, 24518246, 26766292 and 1 more]; IL1A [PMID 1502195, 2107032, 8218930, 8980878, 9278552, 10820229 and 10 more]; IL1B [PMID 1502195, 1515551, 2107032, 7519435, 7539275, 7582491 and 66 more]; IL1F10 [PMID 8886760, 10919993, 15613243, 15744755, 16705808, 17301066 and 26 more]; IL1RN [PMID 8886760, 10919993, 15613243, 15744755, 16705808, 17301066 and 27 more]; IL32; IL33; IL4 [PMID 12115740, 13678430]; IL5 [PMID 13678430, 18206661].
TNF has its state changed by IL6 [PMID 2107032, 8398164, 8886760, 8980878, 9363475, 10919993 and 39 more]; INS [PMID 3511099, 7539275, 7956951, 8725009, 8895337, 9589670 and 40 more]; ITCH [PMID 35385713]; ITGB3 [PMID 15802305, 16724005, 17203304]; JAG1 [PMID 35385713]; KCND2 [PMID 11726202, 26341651, 30031708, 30802477, 31838053, 32643284 and 4 more]; KCNQ1 [PMID 8886760, 10919993, 15613243, 15744755, 16705808, 17301066 and 26 more]; KDM7A-DT [PMID 34773593]; KEAP1 [PMID 17079650, 21972102]; KHSRP [PMID 25352548]; KLF4 [PMID 17079650, 21833590]; KNG1 [PMID 10535458, 12672649, 13678430]; KPNA4 [PMID 36515797]; LEP [PMID 2107032, 8980878, 9312173, 10965932, 12813001, 13678430 and 4 more]; LHB [PMID 2667955, 6430271, 7589908, 8263139, 11466222, 15866426 and 6 more]; LINC01588 [PMID 35258167]; LPL [PMID 11726202, 20628023, 26341651, 30031708, 30802477, 31838053 and 4 more]; LY96 [PMID 29111459]; MAOA [PMID 15802305, 18405062]; MAPKAPK2 [PMID 23851002]; MCOLN1 [PMID 2107032, 8980878, 20864526, 22171008]; MIR134 [PMID 34773593]; MIR135B [PMID 28484287]; MIR149 [PMID 8886760, 10919993, 15613243, 15744755, 16705808, 17301066 and 27 more]; MIR17 [PMID 37483096].
TNF has its state changed by MIR182 [PMID 2107032, 8980878, 22045813, 22171008]; MIR183 [PMID 2107032, 8980878, 22045813, 22171008]; MIR212 [PMID 29611404]; MIR214 [PMID 35481549]; MIR217 [PMID 33283391]; MIR23B [PMID 11726202, 26341651, 30031708, 30802477, 31838053, 32643284 and 4 more]; MIR3135B [PMID 35967413]; MIR330 [PMID 33049095]; MIR671 [PMID 36515797]; MIR96 [PMID 2107032, 8980878, 22045813, 22171008]; MPO [PMID 1666626, 17079650, 17118622, 17491020, 19464576, 20359552 and 5 more]; MRGPRX2 [PMID 34826398]; MT1A [PMID 19515364, 20105457, 20600710, 22233731, 22995156, 34510229 and 1 more]; MT1M [PMID 20600710, 22233731]; MT2A [PMID 20105457, 20303360, 20600710, 21328412, 22233731, 34510229 and 1 more]; MT4 [PMID 19515364, 20600710]; MTHFR [PMID 2107032, 16321374, 16621645, 16690736, 17115185, 19727391 and 6 more]; MTNR1B [PMID 20207350, 27239218]; MYC [PMID 12226097, 17079650]; N6AMT1 [PMID 21193388, 24140498]; NAMPT [PMID 15866426, 23315983, 32328699]; NAT2 [PMID 8886760, 10919993, 11726202, 15613243, 15744755, 16705808 and 35 more]; NBDY [PMID 2107032, 8980878, 22171008, 23720494]; NFE2L2 [PMID 11287661, 17079650, 19608619, 20124447, 22546375, 24211276 and 3 more]; NGB [PMID 2107032, 8980878, 19154338, 22171008].
TNF has its state changed by NNMT [PMID 17079650, 31909875]; NOS1 [PMID 10206825, 10956627, 13678430, 17098364, 25766886]; NOS2 [PMID 8975779, 9288130, 9706149, 9743513, 10188978, 10450786 and 66 more]; NOS3 [PMID 10956627, 11740345, 12677255, 13678430, 15207323, 15956360 and 12 more]; NOX5 [PMID 13678430, 18556569]; NQO1 [PMID 7539275, 9343371, 11726202, 13678430, 15044633, 17079650 and 7 more]; NR0B2 [PMID 11726202, 22062806, 26341651, 30031708, 30802477, 31838053 and 4 more]; NR1I2 [PMID 11726202, 24204015, 26341651, 26616219, 30031708, 30802477 and 5 more]; NR1I3 [PMID 32428594, 36416909]; NR3C1 [PMID 17716631, 29777833]; NR3C2 [PMID 16566900, 29777833]; NUPR1 [PMID 11726202, 16822955, 26341651, 30031708, 30802477, 31838053 and 4 more]; OTUB1 [PMID 17079650, 35234341]; OXT [PMID 16554389, 29777833]; PARK7 [PMID 17079650, 18331584]; PARP1 [PMID 15802305, 21990073]; PDGFA [PMID 15379866, 19201774, 20388727, 21803157, 21913898, 25866079]; PDGFRB [PMID 17079650, 29857117]; PIGR [PMID 23159501, 28355232, 31268311]; PIK3CA [PMID 13678430, 25601987]; PIK3R3 [PMID 34773593]; PKM [PMID 11726202, 22574221, 26341651, 30031708, 30802477, 31838053 and 5 more]; PLD1 [PMID 15379866, 17640750, 20388727, 21803157, 21913898, 25866079]; PLD2 [PMID 15379866, 17640750, 20388727, 21803157, 21913898, 25866079]; PNPLA6 [PMID 16522979, 20603202].
TNF has its state changed by POMC [PMID 2831029, 9881897, 16551645, 21332028, 21396343, 21466837 and 1 more]; PON1 [PMID 17079650, 20079818]; PON2 [PMID 11726202, 16185677, 26341651, 30031708, 30802477, 31838053 and 4 more]; PON3 [PMID 17079650, 20079818]; POR [PMID 7539275, 11726202, 19926933, 20561902, 21215309, 23691207 and 5 more]; PPARA [PMID 11726202, 20404010, 21075133, 26341651, 30031708, 30802477 and 5 more]; PPARG [PMID 11726202, 13678430, 16527820, 26341651, 30031708, 30802477 and 6 more]; PPCDC [PMID 2107032, 8980878, 22171008, 23720494]; PRDX1 [PMID 7539275, 11726202, 19926933, 23691207, 26766292, 31332898]; PRKAA1 [PMID 13678430, 20580385]; PRKAA2 [PMID 8886760, 10919993, 15613243, 15744755, 16705808, 17301066 and 26 more]; PRKCD [PMID 7539275, 11726202, 19926933, 23691207, 25523949, 26766292 and 1 more]; PRL [PMID 956353, 2943108, 8977754, 9334596, 12650681, 13678430 and 4 more]; PRNCR1 [PMID 33049095]; PRNP [PMID 7539275, 11726202, 17112476, 19926933, 23691207, 26766292 and 1 more]; PSEN1 [PMID 2107032, 8886760, 8980878, 10919993, 15613243, 15744755 and 30 more]; PTGES [PMID 15379866, 17369862, 19428335, 20042640, 20388727, 21803157 and 2 more]; PTGES2 [PMID 15379866, 20388727, 21803157, 21913898, 25866079]; PTGS1 [PMID 10231640, 10718109, 14508638, 15379866, 16894348, 17084486 and 5 more]; PTGS2 [PMID 7575673, 8621535, 8662662, 9266823, 9705326, 10231640 and 60 more]; PTH [PMID 15891005, 19186073, 20089671]; PTMA [PMID 17079650, 19442654]; PTPRD [PMID 8886760, 10919993, 15613243, 15744755, 16705808, 17301066 and 26 more]; PVT1 [PMID 32830409]; RAC1 [PMID 19684199].
TNF has its state changed by RARRES2; RBP4 [PMID 11726202, 26341651, 30031708, 30802477, 31228551, 31838053 and 4 more]; REG3A [PMID 37209277]; RETN [PMID 11726202, 14671216, 26341651, 30031708, 30802477, 31838053 and 4 more]; RFK [PMID 17079650, 21308351]; RNASEL [PMID 11726202, 24651439, 26341651, 30031708, 30802477, 31838053 and 4 more]; RNF31 [PMID 12721308, 12887920, 34416243]; SAMSN1 [PMID 23159501, 28355232, 31268311]; SCO1 [PMID 2107032, 21563821]; SCO2 [PMID 2107032, 21563821, 23345593]; SELENBP1 [PMID 2107032, 23720494]; SELENOP [PMID 20600710, 21967774]; SGK2 [PMID 11726202, 24204015, 26341651, 30031708, 30802477, 31838053 and 4 more]; SIGIRR [PMID 19948160]; SIRPA [PMID 12805067]; SIRT1 [PMID 15379866, 20388727, 20844277, 21803157, 21913898, 23199342 and 2 more]; SIRT4 [PMID 24603126]; SIRT6 [PMID 7539275, 11726202, 19926933, 23691207, 26766292, 31332898 and 1 more]; SLC11A2 [PMID 2107032, 8980878, 12388109, 19306086, 20105457, 20600710 and 8 more]; SLC14A1 [PMID 14965870, 21256917]; SLC14A2 [PMID 14965870, 21256917]; SLC16A1 [PMID 17976262, 19023563, 19239227, 25053413, 36416909]; SLC19A1 [PMID 16321374, 16750224, 16900951, 17325736, 19727391, 25078587 and 3 more]; SLC19A3 [PMID 18700057, 26528626, 26881113, 28484287, 29611404, 30195017 and 5 more]; SLC22A1 [PMID 9260930, 11388889, 12110607, 16141367, 16142924, 17588137 and 25 more].
TNF has its state changed by SLC22A11 [PMID 12388633, 20639259, 21075133, 36416909]; SLC22A12 [PMID 20639259, 21075133]; SLC22A2 [PMID 9260930, 12110607, 16141367, 17220237, 18700057, 19740083 and 12 more]; SLC22A23 [PMID 18700057, 26881113, 28484287, 28597291, 29611404, 30195017 and 5 more]; SLC22A3 [PMID 9830022, 10966924, 12110607, 12411423, 16141367, 18700057 and 13 more]; SLC22A4 [PMID 14965870, 21256917]; SLC22A5 [PMID 14965870, 21256917]; SLC22A6 [PMID 9281604, 9890559, 10772282, 12388633, 15379866, 16098483 and 10 more]; SLC22A7 [PMID 12065749, 12388633, 15901346, 16321374, 19727391, 36416909]; SLC22A8 [PMID 16098483, 16321374, 19727391, 20600710, 21244849, 23504962 and 4 more]; SLC22A9 [PMID 9281604, 9890559, 10772282, 12388633, 15379866, 21451212 and 3 more]; SLC29A1 [PMID 9396714, 9722937, 11179696, 20185188, 21283641, 21538184 and 1 more]; SLC29A2 [PMID 9396714, 21538184]; SLC29A4 [PMID 18700057, 20858707, 26881113, 28484287, 29611404, 30195017 and 5 more]; SLC2A1 [PMID 11726202, 17064664, 21078271, 21265952, 23615963, 24140498 and 8 more]; SLC30A1 [PMID 2107032, 8980878, 18615482, 22171008]; SLC30A10 [PMID 22926781, 24576911, 26628504, 28860195, 34310962]; SLC30A2 [PMID 2107032, 8980878, 17065149, 17126599, 17349999, 19494234 and 2 more]; SLC30A3 [PMID 2107032, 8980878, 17349999, 22171008]; SLC30A5 [PMID 2107032, 8980878, 17234632, 22171008]; SLC30A8 [PMID 2107032, 8980878, 16984975, 22171008]; SLC31A1 [PMID 2107032, 25594011, 32278528, 34560070, 36228751, 37395757]; SLC31A2 [PMID 2107032, 24522273]; SLC39A1 [PMID 2107032, 8980878, 11301334, 12888280, 14525987, 15322118 and 3 more]; SLC39A14 [PMID 20105457, 24576911, 28860195, 28904291, 34310962, 34510229 and 1 more].
TNF has its state changed by SLC39A2 [PMID 17079650, 18385089]; SLC39A4 [PMID 2107032, 8980878, 12801924, 14709598, 15322118, 17126599 and 2 more]; SLC39A6 [PMID 2107032, 8980878, 12839489, 17126599, 18272141, 22171008]; SLC39A8 [PMID 2107032, 7536360, 8980878, 18390834, 18556457, 20105457 and 10 more]; SLC3A2 [PMID 20600710, 28786956]; SLC40A1 [PMID 22178646, 34310962]; SLC45A4 [PMID 7539275, 11726202, 19926933, 23691207, 26766292, 29058724 and 1 more]; SLC46A1 [PMID 16321374, 17156779, 19727391, 21879757, 23355332]; SLC47A1 [PMID 18700057, 20105457, 22419765, 26881113, 27871888, 28484287 and 9 more]; SLC47A2 [PMID 18700057, 20105457, 22419765, 26881113, 27871888, 28484287 and 9 more]; SLC5A1 [PMID 11726202, 23927891, 26341651, 30031708, 30802477, 31838053 and 4 more]; SLC6A2 [PMID 18700057, 24841869, 26881113, 28484287, 29611404, 29908239 and 6 more]; SLC6A3 [PMID 17250655, 18700057, 24841869, 26881113, 28484287, 29611404 and 7 more]; SLC6A4 [PMID 15802305, 17203304]; SLC7A11 [PMID 17079650, 35234341]; SLC7A7 [PMID 11544277, 13678430]; SLC8A1 [PMID 10329968]; SLCO1A2 [PMID 14965870, 16321374, 16702441, 17588137, 18958421, 19135038 and 9 more]; SLCO1B1 [PMID 8398164, 8886760, 9363475, 10919993, 14965870, 15613243 and 54 more]; SLCO1B3 [PMID 8886760, 10919993, 14965870, 15613243, 15744755, 16387846 and 44 more]; SLCO2A1 [PMID 17588137, 18958421, 19135038, 21447443, 23504962, 24947867 and 4 more]; SLCO2B1 [PMID 16387846, 17588137, 18958421, 19135038, 19211157, 19285480 and 12 more]; SLCO5A1 [PMID 17588137, 18958421, 19135038, 21447443, 23504962, 24947867 and 4 more]; SMIM1 [PMID 2107032, 23720494]; SMOX [PMID 17491020, 19464576, 20359552, 23707493, 30204913].
TNF has its state changed by SNCA [PMID 7539275, 11726202, 17079650, 18700057, 19032594, 19926933 and 14 more]; SNHG12 [PMID 34783303]; SOCS3 [PMID 31748929]; SOD1 [PMID 7539275, 8398164, 8824885, 9363475, 11726202, 12489993 and 6 more]; SOD2 [PMID 7539275, 8886760, 10464329, 10919993, 11297530, 11726202 and 54 more]; SP1 [PMID 7536360, 18556457, 21842098, 30572105, 30796460, 35650140]; SRC [PMID 13678430, 18296501]; STS [PMID 16054388, 27239218]; SULT1A1 [PMID 23159501, 24307569, 31268311]; SULT1E1 [PMID 15866426, 32328699]; TAB2 [PMID 8886760, 10919993, 15613243, 15744755, 16705808, 17301066 and 25 more]; TBC1D1 [PMID 18931681, 25815690, 30625377, 32905826, 37271273]; TBX19 [PMID 16390921, 29777833]; TF [PMID 1375080, 8782865, 8968517, 34310962]; TGFB1 [PMID 11260395, 14732287, 15866426, 17079650, 18635743, 32328699 and 1 more]; TGFBI; THRA [PMID 32223187]; TLR2 [PMID 15910421, 24035785]; TLR3 [PMID 23266719]; TLR4 [PMID 15526270, 15910421, 23266719, 24035785, 28599265, 34481870]; TLR5 [PMID 24035785]; TNFAIP3 [PMID 8692885, 12167698, 15258597, 16260783, 16543241, 16603398 and 23 more]; TP53 [PMID 12967322, 17079650]; TP63 [PMID 23159501, 25566987, 31268311]; TPH1 [PMID 15802305, 17203304, 18405062].
TNF has its state changed by TRPM7 [PMID 2107032, 8980878, 20105457, 22171008, 30770447, 32080757 and 3 more]; TRPV1 [PMID 8886760, 10919993, 15613243, 15744755, 16705808, 17301066 and 26 more]; TRPV5 [PMID 2107032, 8980878, 20105457, 22171008, 23968883, 34510229 and 1 more]; TRPV6 [PMID 2107032, 8980878, 20105457, 21146870, 22171008, 23968883 and 3 more]; TTPA [PMID 10896705, 15300460, 19566498, 22841563]; TYR [PMID 17079650, 20685355]; UBE2E2 [PMID 8886760, 10919993, 15613243, 15744755, 16705808, 17301066 and 26 more]; UCA1 [PMID 36515797]; USP18 [PMID 33930521]; VDR [PMID 20600710, 25728017]; VEGFA [PMID 7539275, 11726202, 15379866, 19926933, 20388727, 21681689 and 7 more]; VPS26A [PMID 8886760, 10919993, 15613243, 15744755, 16705808, 17301066 and 26 more]; XDH [PMID 13678430, 20888885]; XPC [PMID 8886760, 10919993, 15613243, 15744755, 16705808, 17301066 and 26 more]; YWHAZ [PMID 11726202, 26341651, 30031708, 30802477, 31838053, 32643284 and 5 more]; ZFP36 [PMID 21606497].
TNF is affected by (+)-Pimaric acid [PMID 22705379]; (+)-catechin [PMID 17103373, 19557821, 26187476, 29935159]; (+)-epicatechin-3-O-gallate [PMID 26187476]; (+)-pinoresinol [PMID 29740324]; (-)-anisomycin [PMID 18241849, 21448188, 36928891]; (-)-citrinin [PMID 29673704]; (-)-demecolcine [PMID 23649840]; (-)-epigallocatechin 3-gallate [PMID 19557821, 26187476, 27890776, 36056792]; (-)-matairesinol [PMID 29740324]; (1->3)-beta-D-glucan [PMID 10072544, 10720640, 10890648, 11134894, 11259437, 11301049 and 32 more]; (1->4)-beta-D-glucan [PMID 21354485]; (20S)-ginsenoside Rh1 [PMID 21875580]; (4-chloro-2-methylphenoxy)acetic acid [PMID 10883730]; (E)-roxithromycin [PMID 17524151]; (R)-adrenaline [PMID 10588509]; (R,R,R)-alpha-tocopherol [PMID 11805214, 16750838, 18191645, 19135038, 23042730, 25551565 and 1 more]; (S)-colchicine [PMID 1553933, 11154858]; (S)-naringenin [PMID 19135038, 36235125]; (S)-ropivacaine [PMID 9336308]; 1'-acetoxychavicol acetate [PMID 15905586]; 1,1'-azobis(N,N-dimethylformamide) [PMID 7476933]; 1,1,1-trichloro-2,2-bis(4-hydroxyphenyl)ethane [PMID 30017638]; 1,1-bis(2-aminoethyl)-2-hydroxy-3-oxotriazane [PMID 34678311]; 1,2,3,4,6-pentakis-O-galloyl-beta-D-glucose [PMID 16253226]; 1,2,3-Trichloropropane [PMID 22952646].
TNF is affected by 1,3-benzothiazole-2-thiol [PMID 20385217]; 1,4-naphthoquinone [PMID 23333790]; 1,4-phenylenediamine [PMID 22245253, 34826398]; 1,7-dimethylxanthine [PMID 19962977]; 1,8-cineole [PMID 23872422, 26207629]; 1-O-palmitoyl-2-O-(5-oxovaleryl)-sn-glycero-3-phosphocholine [PMID 16386258]; 1-Phenyl-6,7-dihydroxy-isochroman [PMID 21269535]; 1-chloro-2,4-dinitrobenzene [PMID 7476933, 17118622, 18495191, 20385217, 20417223, 22245253 and 1 more]; 1-fluoro-2,4-dinitrobenzene [PMID 20385217]; 1-hydroxy-1-norresistomycin [PMID 29596799]; 1-nitropyrene [PMID 19041380, 19428942, 19879285, 21540303, 28633978]; 11-deoxyprostaglandin E1 [PMID 9298541]; 14-Deoxy-11,12-didehydroandrographolide [PMID 27089844]; 15-acetyldeoxynivalenol [PMID 23792671, 24793808]; 15-deoxy-delta(12,14)-prostaglandin J2 [PMID 12604364, 19888466]; 15-oxo-ETE [PMID 25450232]; 16,16-dimethylprostaglandin E2 [PMID 9298541]; 17alpha-ethynylestradiol [PMID 15769986, 36113621]; 17beta-estradiol [PMID 11473722, 12547825, 12574206, 15866426, 17089059, 19153601 and 10 more]; 17beta-hydroxy-5alpha-androstan-3-one [PMID 16317058, 27239218]; 18alpha-glycyrrhetinic acid [PMID 24613819]; 2,2',4,4',5,5'-hexachlorobiphenyl [PMID 15319175, 25433332]; 2,2',4,4'-Tetrabromodiphenyl ether [PMID 19211157, 26406892, 26808241, 27291303, 27589474, 37357614]; 2,2'-bipyridine [PMID 24570342]; 2,2,2-trichloroethanol [PMID 36423715].
TNF is affected by 2,3,7,8-tetrachlorodibenzodioxine [PMID 7755487, 9224809, 12167310, 12819374, 14718646, 15310856 and 25 more]; 2,3-bis(4-hydroxyphenyl)propionitrile [PMID 30445053]; 2,4,6-trinitrobenzenesulfonic acid [PMID 11717450, 12717850, 16782535, 16867261, 17375199, 17449585 and 18 more]; 2,4-dinitrobenzenesulfonic acid [PMID 20385217]; 2,6-di-tert-butyl-4-methylphenol [PMID 9721806, 12470298, 16910777]; 2,6-dichloroindophenol [PMID 21034357]; 2-(2-amino-3-methoxyphenyl)chromen-4-one [PMID 11675405, 14534369, 15302094, 15322261, 16458614, 16632126 and 12 more]; 2-Hydroxy-6-(8,11,14-pentadecatrienyl)benzoic acid [PMID 18349320, 20056579, 24039973]; 2-amino-2-deoxy-D-galactopyranose [PMID 16431966]; 2-deoxy-D-glucose [PMID 21211511]; 2-hydroxyethyl methacrylate [PMID 19176594]; 2-tert-butylhydroquinone [PMID 35724838]; 2-trans,6-trans,10-trans-geranylgeranyl diphosphate [PMID 16511915, 17075836]; 22-Hydroxycholesterol [PMID 19426978]; 3',5'-cyclic AMP [PMID 8550079, 23566200]; 3,3',4,4',5-pentachlorobiphenyl [PMID 25433332, 28163111, 30768972, 31563530, 35618242, 37598416]; 3,3',5,5'-tetrabromobisphenol A [PMID 20077215, 25461914, 30055667]; 3,3',5-triiodo-L-thyronine [PMID 32223187]; 3,3'-diindolylmethane [PMID 22514694]; 3,4-dihydroxybenzoic acid [PMID 30611791]; 3,4-methylenedioxymethamphetamine [PMID 20118172]; 3-Nitrofluoranthene [PMID 19879285, 28633978]; 3-chloropropane-1,2-diol [PMID 14644096, 28070108]; 3-isobutyl-1-methyl-7H-xanthine [PMID 22645054, 31596606]; 3-methyladenine [PMID 24145604, 29781141].
TNF is affected by 4'-hydroxydiclofenac [PMID 29777833]; 4'-methoxy-5,7-dihydroxyflavanone [PMID 28013186]; 4,4'-sulfonyldiphenol [PMID 31601247, 33312107, 34979203]; 4-\{[(5,5,8,8-tetramethyl-5,6,7,8-tetrahydronaphthalen-2-yl)carbonyl]amino\}benzoic acid [PMID 15703382]; 4-aminobenzoic acid [PMID 20385217]; 4-hydroxy-TEMPO [PMID 20371263]; 4-hydroxyphenyl retinamide [PMID 16230421]; 4-methylhistamine [PMID 11752121, 12538815]; 4-nonylphenol [PMID 20194071, 28490175]; 4-octylphenol [PMID 20056579, 24039973]; 4-tert-butylphenol [PMID 28836394]; 5-azacytidine [PMID 18829727]; 6-bromoindirubin-3'-oxime [PMID 19727391]; 6-chloro-2,3,4,9-tetrahydro-1H-carbazole-1-carboxamide [PMID 24145604, 31472180]; 7,8-diacetoxy-4-methylcoumarin [PMID 19061872]; 7,8-dihydroxycoumarin [PMID 37209277]; 7-ketocholesterol [PMID 24895526]; 8-Br-cAMP [PMID 11230753]; 8-OH-DPAT [PMID 15802305]; 9-Methoxycamptothecin [PMID 23369935]; 9-cis-retinoic acid [PMID 11741944, 17118196, 19812349]; AACOCF3 [PMID 11264281]; AH23848 [PMID 9298541]; AICA ribonucleotide [PMID 28174749]; AKB48 [PMID 30550854].
TNF is affected by ATP [PMID 17707769, 33050067, 33851234, 37001609]; Acetylglucosamine [PMID 16431966]; Adenosine, cyclic 3',5'-[hydrogen [p(s)]-phosphorothioate] [PMID 8780174]; Alkannin [PMID 30924981]; Aloe emodin [PMID 19928967, 22645054]; Alpha-Boswellic acid [PMID 34197882]; Alpinetin [PMID 31676321]; Altertoxin II [PMID 35405071]; Aluminum [PMID 17408380]; Ammothamnine [PMID 34459104]; Anemoside B4 [PMID 36084722]; Anetholtrithion [PMID 8573121]; Angiotensin II [PMID 38230784]; Apafant [PMID 7575673]; Arkin (TN) [PMID 9004165]; Arsenic [PMID 16835338, 19962721, 20940111, 24924402, 27289040, 27838757 and 2 more]; Arsenic Trioxide [PMID 12560223, 12859871, 16214333, 17530438, 20471514, 20889596 and 25 more]; BAY11-7085 [PMID 16606632]; BAYu9773 [PMID 19118273]; Bardoxolone methyl [PMID 26918785, 35724838]; Bavachinin [PMID 37358659]; Benzo[ghi]perylene [PMID 35182551]; Beryllium [PMID 8629860, 12449171]; Bisphenol A diglycidyl ether [PMID 29162556]; CGS-21680 [PMID 21538184, 22923002].
TNF is affected by CH-223191 [PMID 26134484, 28655636, 29753051, 30768972, 31676321, 35182551]; Ca ++ [PMID 24068670]; Calcimycin [PMID 1371491, 16134060, 17588137, 18958421, 19118619, 19416633 and 8 more]; Carnosol [PMID 20116392]; Casuarictin [PMID 27473819]; Chitosamine [PMID 16431966, 16822504, 17238806, 18173918, 19020780, 20110869 and 1 more]; Cinobufagin [PMID 35447139]; Cirsimarin [PMID 35710092]; Copper [PMID 2107032, 12633744, 21765606, 23072509, 23285694, 25461751 and 1 more]; Cryptotanshinone [PMID 26564229]; Curcumol [PMID 32344006]; DDE [PMID 19545618, 22901987, 24576310, 28412309]; DDT [PMID 15603917, 20865247, 28412309, 31521043]; Dasatinib [PMID 17684099, 17962511]; Delta(9)-tetrahydrocannabinol [PMID 12813001, 27641813, 30807757]; Di-n-hexyl phthalate [PMID 33043605]; Didecyldimethylammonium [PMID 32763356]; Dimaprit [PMID 9088875, 11752121, 12538815]; Dioxins [PMID 15792794]; Dithiothreitol [PMID 7476933, 16219905]; Docetaxel [PMID 15623590, 18523641]; EC 3.1.1.4 (phospholipase A2) inhibitor [PMID 19765281]; Eicosapentaenoic Acid [PMID 9415022, 15684433, 16702388]; Enterolactone [PMID 29740324]; Evodiamine [PMID 15710601].
TNF is affected by FREE Fe [PMID 12633744]; GSK690693 [PMID 31445927]; GW 1929 [PMID 21734263]; GW 4064 [PMID 21242261]; GW 501516 [PMID 21966476, 23737761]; GW 6471 [PMID 25019995, 31499122]; GW 9662 [PMID 21734263, 22321707, 22381257]; Gastrodin [PMID 26634892]; Gingerenone A [PMID 28513976]; Glucosamine [PMID 16431966, 16822504, 17238806, 18173918, 19020780, 20110869 and 1 more]; Glucose [PMID 11726202, 19557821, 20200188, 21818840, 21988173, 23770986 and 16 more]; Gly-His-Lys [PMID 23285694]; Glyphosate [PMID 31874349, 32045792, 32067069, 32800223]; Goe 6976 [PMID 28087840]; HEME [PMID 11076874, 23355332]; HU-308 [PMID 34537380]; Honokiol [PMID 21147091]; ICI 118551 [PMID 11675405]; Iron [PMID 12633744]; JTE-013 [PMID 26518876]; JWH-133 [PMID 30807757]; KT 5720 [PMID 11675405]; KU-55933 [PMID 25352548]; L-ascorbic acid [PMID 12723939, 25551565, 28285367, 35349355]; L-methionine [PMID 19593819, 20697377, 22915297, 23038002, 25712622, 27984176 and 4 more].
TNF is affected by L-mimosine [PMID 15550384]; L-proline betaine [PMID 32417162]; LY294002 [PMID 12805067, 16794257, 17560598, 19401153, 20932985, 21474332 and 7 more]; Lactic Acid [PMID 36416909]; Licochalcone A [PMID 26134484]; Lucidone [PMID 22484158]; Manganese [PMID 34310962]; Mercury [PMID 20176347, 20600710, 37137463]; Methylthiouracil [PMID 26298005]; Miglitol [PMID 20667563]; Morroniside [PMID 37769864]; Mycotrienin I [PMID 21448188]; Mycotrienin II [PMID 21448188]; N,N,N',N'-tetrakis(2-pyridylmethyl)ethylenediamine [PMID 20089671]; N,N-dimethylacetamide [PMID 27782292]; N-[2-(4-bromocinnamylamino)ethyl]isoquinoline-5-sulfonamide [PMID 11675405, 31068361]; N-acetyl-L-cysteine [PMID 7476933, 8760145, 9535218, 9721806, 11167962, 11264281 and 39 more]; N-benzyloxycarbonyl-L-leucyl-L-leucyl-L-leucinal [PMID 11230753, 11698246, 14572618, 23288922, 23423712, 24085292 and 3 more]; N-desethylamiodarone [PMID 22785256]; N-ethyl-5'-carboxamidoadenosine [PMID 21538184]; N-ethylmaleimide [PMID 7476933]; N-formyl-L-methionyl-L-leucyl-L-phenylalanine [PMID 12946449]; N-methyl-4-phenylpyridinium [PMID 15140182, 18700057, 18799798, 22919443, 26114860, 26254549 and 19 more]; N-tosyl-L-phenylalanyl chloromethyl ketone [PMID 7476933, 10616907, 10640779, 12574206, 15601679, 15687330 and 1 more]; NADP [PMID 23295224].
TNF is affected by NS-398 [PMID 11230753, 15379866]; NSC 23766 [PMID 36009428]; Niacin [PMID 16916501, 17516992, 18550065, 19159436, 20167660]; Nicotine [PMID 21237301, 21606497, 23199342, 29673796]; Nicotinic acid [PMID 16916501, 17516992, 18550065, 19159436, 20167660]; Nodularin [PMID 27061667, 33624853]; Nonylphenol [PMID 20056579, 23606268, 24039973, 32240654, 35998786, 36416909]; Omeprazole [PMID 19232345]; PHOSPHOCHOLINE [PMID 15878362]; Pentoxifylline [PMID 1593221, 7769305, 8741040, 10996031, 11508396, 14970111 and 8 more]; PhIP [PMID 22307971]; Piplartine [PMID 31518571, 35085581]; Platelet Activating Factor [PMID 10921504, 16386258, 32830409]; Polystyrenes [PMID 23274767]; Polyurethanes [PMID 19895882]; Quinotrierixin [PMID 21448188]; Ranitidine [PMID 11752121, 12538815]; Ranitidine bismuth citrate [PMID 11076874]; Resveratrol [PMID 9846848, 9974427, 10086329, 10843709, 10910059, 12208745 and 91 more]; Rhein [PMID 26784856, 31436023]; Rosiglitazone [PMID 12670479, 17639046, 18093596, 18819888, 20003221, 21484566 and 7 more]; Rutecarpine [PMID 36928891]; S-(1,2-dichlorovinyl)-L-cysteine [PMID 35811015]; S-butyl-DL-homocysteine (S,R)-sulfoximine [PMID 11167962, 11970852, 12433058, 18755394, 20116392, 20351055]; S-nitrosoglutathione [PMID 13678430].
TNF is affected by SB 203580 [PMID 1970628, 9545260, 10712238, 10779545, 11167962, 11543732 and 36 more]; SB-202190 [PMID 20600713, 23288922, 25446327, 28949055, 29532501, 34697729]; SM-164 [PMID 22241084]; SR 144528 [PMID 28624443]; SU5402 [PMID 16154193]; Salmeterol xinafoate [PMID 15531761]; Selenium [PMID 10802230, 17293063, 18196609, 21481475, 29028684]; Silver [PMID 17996693, 19969064, 20064793, 22727896, 23086748, 26968431 and 1 more]; Sodium salicylate [PMID 9281604, 10328874, 10357911, 23504962]; Solithromycin [PMID 23359665]; T-2 toxin [PMID 18196609, 31170431]; Talc [PMID 21485829]; Tanshinone I [PMID 29906494, 30268796]; Tenofovir [PMID 24205323]; Terfenadine [PMID 12925206]; Thymol [PMID 26801986]; Tigecycline [PMID 19874226]; Tomentosin [PMID 32227673, 35988885]; Trienomycin A [PMID 21448188]; Triptolide [PMID 17678712]; Trolox [PMID 16910777, 21211511, 29217270]; Tryptanthrine [PMID 32173427]; Tungsten carbide [PMID 18078969]; Tylophorine [PMID 19284764]; U0126 [PMID 16458614, 16632126, 19883121, 19888466, 20600713, 20816994 and 10 more].